MNXR147546: N-acyl-D-aspartate amidohydrolase

Reaction: D-aspartate (MNXM1364496) + Carboxylate (MNXM739615) = an N-acyl-D-aspartate (MNXM4714) + H2O (WATER)
Not balanced or not checked.
Compounds:
- D-aspartate (MNXM1364496; chebi:29990), C4H6NO4, charge -1, SMILES [NH3+][C@H](CC(=O)[O-])C(=O)[O-]
- Carboxylate (MNXM739615; keggC:C00060), CO2*, charge -1, SMILES [*]C(=O)[O-]
- an N-acyl-D-aspartate (MNXM4714; chebi:57512), C5H4NO5*, charge -2, SMILES [*]C(=O)N[C@H](CC(=O)[O-])C(=O)[O-]
- H2O (WATER; mnx:WATER), H2O, charge 0, SMILES [H]O[H]
EC numbers: 3.5.1.83 (N-acyl-D-aspartate deacylase)

The same reaction in each source database:
- KEGG R02182 (N-acyl-D-aspartate amidohydrolase): N-Acyl-D-aspartate + H2O <=> Carboxylate + D-Aspartate
